Nocodazole
Poeciliopsis lucida, Comparative Toxicogenomics Database, MeSH D015739

Nocodazole results in decreased activity of protein:
- CYP1A (PMID 23064032)

Nocodazole results in increased activity of protein:
- CYP1A (PMID 23064032)

Nocodazole results in increased expression of mRNA:
- CYP1A (PMID 23064032)
